Pancreatic cancer
KEGG network variation map nt06262, Homo sapiens
Category: Disease view; Cancer

## Members
HGF-MET-RAS-ERK signaling pathway (N00216): HGF -> MET -> GRB2 -> SOS -> RAS -> RAF -> MEK -> ERK
Mutation-activated KRAS/NRAS to ERK signaling pathway (N00012): (KRAS*,NRAS*) -> RAF -> MEK -> ERK -> CCND1
EGF-EGFR-RAS-RalGDS signaling pathway (N00103): EGF -> EGFR -> GRB2 -> SOS -> RAS -> RALGDS -> RAL
Mutation-activated KRAS to RalGDS signaling pathway (N00104): KRAS* -> RALGDS -> RAL
AREG-EGFR-PI3K signaling pathway (N00284): AREG -> EGFR -> PI3K -> PIP3 -> AKT -> MTOR -> S6K
ERBB2-overexpression to PI3K signaling pathway (N00034): EGF -> (ERBB2*+EGFR) -> PI3K -> PIP3 -> AKT -> MTOR -> S6K
FLT3LG-FLT3-RAS-PI3K signaling pathway (N00218): FLT3LG -> FLT3 -> GRB2 -> SOS -> RAS -> PI3K -> PIP3 -> AKT -> MTOR
Mutation-activated KRAS/NRAS to PI3K signaling pathway (N00032): (KRAS*,NRAS*) -> PI3K -> PIP3 -> AKT -| BAD
EGF-Jak-STAT signaling pathway (N00094): EGF -> EGFR -> JAK1 -> STAT1/3/5
ERBB2-overexpression to EGF-Jak-STAT signaling pathway (N00095): EGF -> (ERBB2*+EGFR) -> JAK1 -> STAT1/3 => VEGFA
p16-Cell cycle G1/S (N00069): CDKN2A -| (CCND+CDK4/6) -> RB1 // E2F
Mutation-inactivated p16(INK4a) to p16-cell cycle G1/S (N00070): CDKN2A* // (CCND+CDK4/6) -> RB1 // E2F
Deleted p16(INK4a) to p16-cell cycle G1/S (N00071): CDKN2A* // (CCND+CDK4/6) -> RB1 // E2F
Mutation-inactivated TP53 to transcription (N00115): TP53* // (CDKN1A,GADD45,BAX,BAK1,DDB2,POLK)

## Diseases
Pancreatic cancer (H00019)

## Cross-references
PATH: hsa05212
